Pathway figure: Human protein-protein interaction network of aging-associated genes
Paper: Network strategies to understand the aging process and help age-related drug design. Gábor I Simkó, et al. Genome Med. 2009;1(9):90-90. PMC2768997, F1
Text mining of the figure suggests these Homo sapiens genes: TBP, NFKB2, SUMO1, HDAC1, NFKB1, MYC, TP53, AKT1, IL2, RB1, EP300, IGF1R, BLM, MAPK3, EGFR, MAPK1, PCNA, ATM, FEN1, ESR1, JAK2, ABL1, IRS2, RET, SHC1, GRB2, PTPN1

Caption: The human protein-protein interaction network of aging-associated genes. A total of 261 aging-associated genes were assembled using the GenAge Human Database []. Protein-protein interactions of the human interactome were collected from the 8.0 version of the STRING database [] using physical contacts only. The network was visualized using the Cytoscape program []. The degree (number of neighbors) of nodes is represented by the size of the circle and the font. Note the high number of signaling pathway proteins among hubs (nodes with degrees - and therefore size - much greater than average), exemplified by the MAPK/ERK and PI3K/AKT proteins.
